Model for generation of repeat expansions during MMR and BER
Repeat instability during DNA repair: Insights from model systems. Karen Usdin, et al. Crit Rev Biochem Mol Biol. ;50(2):142-167. PMC4454471, Figure 3

Model for generation of repeat expansions during MMR and BER. (A) Mismatch repair (MMR) is initiated when MutSβ (a heterodimer of MSH2/MSH3) binds to and stabilizes the hairpin formed by the repetitive DNA element. PCNA loading (facilitated by RFC, not shown) also occurs at the extrusion. The interaction between MutSβ and PCNA activates the cryptic endonuclease activity of the MutLα complex (a heterodimer of MLH1/PMS2). MutLα can nick either strand; here, a nick on the top strand is shown. Exo1 exonucleolytic activity digests the end to form a single-stranded gap that extends ~150 nt past the hairpin. The hairpin is unwound by helicase activity, potentially Sgs1/WRN (see section ‘‘The role of helicases in resolving hairpins during repair and fork restart’’), and Polδ fills the gap. The nick is sealed by Lig1. These steps are repeated on the other strand to resolve the second hairpin; DNA synthesis through the hairpin at this stage leads to an expansion on both strands. Note that after nicking, repair could also proceed by strand displacement (indicated by dotted gray arrow to part B), leading to an expansion by slippage during replication or inefficient flap cleavage by Fen1. (B) BER is initiated to repair 8-oxoG lesions caused by oxidative damage. 8-oxoG is first recognized by a DNA glycosylase (Ogg1 or NEIL1). ApeI creates a nick, and strand slippage during fill in by Polβ, Polδ, Polε, or Polη can lead to an expansion (left pathway). Alternatively, hairpins can impede Fen1 cleavage (indicated by dotted Fen1), leading to inefficient or ‘‘alternative’’ flap cleavage (indicated by solid Fen1) and expansions (right pathway). A nick on the complementary (bottom) strand followed by DNA synthesis through the hairpin leads to an expansion on both strands. Alternatively, direct nicking of the hairpin, or oxidative damage within the hairpin followed by nicking, could start the BER cycle again, leading to further expansions (toxic oxidation cycle, not shown). (see colour version of this figure at www.informahealthcare.com/bmg).

Automatic matches of the figure's words to Homo sapiens gene names (unchecked): MLH1, MSH3, MSH2, PCNA, POLB, FEN1, WRN, EXO1
